# gentisate 1,2-dioxygenase
KEGG ortholog K00450
EC: 1.13.11.4

[Reactions catalysed]
* 2,5-Dihydroxybenzoate + Oxygen <=> Maleylpyruvate (R02656)

[Pathways]
* Tyrosine metabolism (map00350)
* Metabolic pathways (map01100)
* Microbial metabolism in diverse environments (map01120)

[Functional classification]
* Enzymes > 1. Oxidoreductases > 1.13  Acting on single donors with incorporation of molecular oxygen (oxygenases) > 1.13.11  With incorporation of two atoms of oxygen > 1.13.11.4  gentisate 1,2-dioxygenase

[Genes in model organisms]
* Pseudomonas aeruginosa PAO1: gtdA

[Cross-references]
* COG: COG3435
* GO: 0047922

[References]
* Ishiyama D et al. Novel pathway of salicylate degradation by Streptomyces sp. strain WA46. Appl Environ Microbiol 70:1297-306 (2004) doi:10.1128/AEM.70.3.1297-1306.2004
